Reaction: eicosanoyl-CoA + cholesterol = cholest-5-en-3beta-yl eicosanoate + CoA
Mass and charge balanced.
Compounds:
- eicosanoyl-CoA (MNXM1103962; chebi:57380), C41H70N7O17P3S, charge -4, SMILES CCCCCCCCCCCCCCCCCCCC(=O)SCCNC(=O)CCNC(=O)[C@H](O)C(C)(C)COP(=O)([O-])OP(=O)([O-])OC[C@H]1O[C@@H](N2C=NC3=C2N=CN=C3N)[C@H](O)[C@@H]1OP(=O)([O-])[O-]
- cholesterol (MNXM726122; chebi:16113), C27H46O, charge 0, SMILES CC(C)CCC[C@@H](C)[C@H]1CC[C@H]2[C@@H]3CC=C4C[C@@H](O)CC[C@]4(C)[C@H]3CC[C@]12C
- cholest-5-en-3beta-yl eicosanoate (MNXM1369211; chebi:196788), C47H84O2, charge 0, SMILES CCCCCCCCCCCCCCCCCCCC(=O)O[C@H]1CC[C@@]2(C)C(=CC[C@H]3[C@@H]4CC[C@H]([C@H](C)CCCC(C)C)[C@@]4(C)CC[C@@H]32)C1
- CoA (MNXM727276; chebi:57287), C21H32N7O16P3S, charge -4, SMILES CC(C)(COP(=O)([O-])OP(=O)([O-])OC[C@H]1O[C@@H](N2C=NC3=C2N=CN=C3N)[C@H](O)[C@@H]1OP(=O)([O-])[O-])[C@@H](O)C(=O)NCCC(=O)NCCS

The same reaction in each source database:
- BiGG: Coenzyme A + Cholest-5-En-3Beta-Yl Eicosanoate = Chsterol c + Arachidyl coenzyme A
- VMH: cholesterol + arachidyl coenzyme A => Coenzyme A + Cholest-5-En-3Beta-Yl Eicosanoate

Names: Acyl Coenzyme A:Cholesterol O-Acyltransferase

Source identifiers: BiGG HMR_3646, VMH HMR_3646
MetaNetX MNXR158735
